WDFY4 (Homo sapiens): relations recorded in Comparative Toxicogenomics Database
This database curates links between chemicals and genes. Its gene-to-gene pairs are inferred by rule, often only because both genes are linked to the same chemical, so the cited papers may not show a direct effect.

WDFY4 is affected by 4,4'-sulfonyldiphenol [PMID 31601247]; Aflatoxin B2 alpha [PMID 30157460]; CGP 52608 [PMID 28238834]; N(alpha)-methyl-L-tryptophan [PMID 31054353]; benzo[a]pyrene [PMID 20064835, 21569818, 27901495]; ethyl methanesulfonate [PMID 23649840]; formaldehyde [PMID 23649840]; methyl methanesulfonate [PMID 23649840]; nickel atom [PMID 25583101]; ozone [PMID 35430440]; triclosan [PMID 30510588]; valproic acid [PMID 29154799].
WDFY4 is in a complex with RORA.